Organism: Albidiferax ferrireducens (strain ATCC BAA-621 / DSM 15236 / T118) (Rhodoferax ferrireducens)

Member: Anhydro-N-acetylmuramic acid kinase, gene anmK (Rfer_0726), UniProt Q220S7, EC 2.7.1.170
  1,6-anhydro-N-acetyl-beta-muramate + ATP + H2O = N-acetyl-D-muramate 6-phosphate + ADP + H(+) [RHEA:24952]
  Evidence for the pathway: by sequence model

Pathway: peptidoglycan recycling (cell wall biogenesis) in Albidiferax ferrireducens (strain ATCC BAA-621 / DSM 15236 / T118) (Rhodoferax ferrireducens).
